Enalapril Metabolism Pathway (SMP0000593, PW000569)

Organism: Homo sapiens
Category: Drug Metabolism

Reactions and transport
1. Enalapril => Enalaprilat
2. Transport: Enalaprilat => Enalaprilat [Extracellular Space]

Regulation
Inhibition (-): Enalaprilat inhibition of ACE; Enalaprilat [Extracellular Space]; Angiotensin-converting enzyme (ACE) [Extracellular Space]

Linked pathways
Enalaprilat inhibition of ACE

Proteins
Angiotensin-converting enzyme (ACE, P12821)

Metabolites
Enalapril; Enalaprilat

Summary
Enalapril (trade name: Vasotec) belongs to the class of drugs known as angiotensin-converting enzyme (ACE) inhibitors and is used primarily to lower high blood pressure (hypertension). This drug can also be used in the treatment of congestive heart failure and type II diabetes. Enalapril is a prodrug which, following oral administration, undergoes biotransformation in vivo into its active form enalaprilat via cleavage of its ester group by the liver. Angiotensin-converting enzyme (ACE) is a component of the body's renin–angiotensin–aldosterone system (RAAS) and cleaves inactive angiotensin I into the active vasoconstrictor angiotensin II. ACE (or kininase II) also degrades the potent vasodilator bradykinin. Consequently, ACE inhibitors decrease angiotensin II concentrations and increase bradykinin concentrations resulting in blood vessel dilation and thereby lowering blood pressure.

References
PMID 2994984, PMID 1649623, PMID 10769174, PMID 10969042